MNXR199414: methanogen homoaconitase

Reaction: dihomocitrate = (2R,3S)-iso(homo)2citrate
Mass and charge balanced.
EC numbers: 4.2.1.114 (methanogen homoaconitase)

The same reaction in each source database:
- MetaCyc RXN-22592: dihomocitrate => (-)threo-iso(homo)2citrate
